Pathway: GMP biosynthesis
Organism: Haemophilus ducreyi (strain 35000HP / ATCC 700724)

Class: Purine metabolism

Sub-pathway: GMP from XMP (L-Gln route)
Step 1 of 1: GMP synthase [glutamine-hydrolyzing], gene guaA (HD_1504), UniProt Q7VLE9, EC 6.3.5.2
  XMP + L-glutamine + ATP + H2O = GMP + L-glutamate + AMP + diphosphate + 2 H(+) [RHEA:11680]
  Function: Catalyzes the synthesis of GMP from XMP.
  Evidence for the pathway: by sequence model
